MNXR131351: acetyl-CoA C-acyltransferase

Reaction: octanoyl-CoA (MNXM1093479) + Acetyldithio-CoA (MNXM162744) = 3-Oxodecanoyldithio-CoA (MNXM166240) + CoA (MNXM727276)
Not balanced or not checked.
Compounds:
- octanoyl-CoA (MNXM1093479; chebi:57386), C29H46N7O17P3S, charge -4, SMILES CCCCCCCC(=O)SCCNC(=O)CCNC(=O)[C@H](O)C(C)(C)COP(=O)([O-])OP(=O)([O-])OC[C@H]1O[C@@H](N2C=NC3=C2N=CN=C3N)[C@H](O)[C@@H]1OP(=O)([O-])[O-]
- Acetyldithio-CoA (MNXM162744; sabiorkM:20954), C23H38N7O16P3S2, charge 0, SMILES CC(=S)SCCN=C(O)CCN=C(O)[C@H](O)C(C)(C)COP(=O)(O)OP(=O)(O)OC[C@H]1O[C@@H](N2C=NC3=C(N)N=CN=C32)[C@H](O)[C@@H]1OP(=O)(O)O
- 3-Oxodecanoyldithio-CoA (MNXM166240; sabiorkM:27761)
- CoA (MNXM727276; chebi:57287), C21H32N7O16P3S, charge -4, SMILES CC(C)(COP(=O)([O-])OP(=O)([O-])OC[C@H]1O[C@@H](N2C=NC3=C2N=CN=C3N)[C@H](O)[C@@H]1OP(=O)([O-])[O-])[C@@H](O)C(=O)NCCC(=O)NCCS
EC numbers: 2.3.1.16 (acetyl-CoA C-acyltransferase)

The same reaction in each source database:
- SABIO-RK 12462: Octanoyl-CoA + Acetyldithio-CoA = Coenzyme A + 3-Oxodecanoyldithio-CoA
